Drug: Butamben (USP)
KEGG drug D00730
Also called: 4-Aminobenzoic acid butyl; Butesin (TN)

[Properties]
  Formula: C11H15NO2
  Exact mass: 193.1103
  Mol weight: 193.24

[Efficacy]
  Anesthetic (topical), Potassium channel blocker

[Targets]
  KCND

[Pathways of the targets]
  Serotonergic synapse (hsa04726)

[Classification]
  Target-based classification of drugs > Ion channels > Voltage-gated ion channels > Potassium channels > KCND

[Comment]
  Same as: C07875
  Chemical structure group: DG02875

[Cross-references]
  CAS: 94-25-7
  PubChem: 7847795
  LigandBox: D00730
  NIKKAJI: J4.698A
